Organism: Dictyoglomus thermophilum (strain ATCC 35947 / DSM 3960 / H-6-12)

Sub-pathway: L-histidine from 5-phospho-alpha-D-ribose 1-diphosphate
Step 1 of 9: ATP phosphoribosyltransferase, gene hisG (DICTH_0992), UniProt B5YE84, EC 2.4.2.17
  1-(5-phospho-beta-D-ribosyl)-ATP + diphosphate = 5-phospho-alpha-D-ribose 1-diphosphate + ATP [RHEA:18473]
  Location: Cytoplasm
  Function: Catalyzes the condensation of ATP and 5-phosphoribose 1-diphosphate to form N'-(5'-phosphoribosyl)-ATP (PR-ATP). Has a crucial role in the pathway because the rate of histidine biosynthesis seems to be controlled primarily by regulation of HisG enzymatic activity.
  Evidence for the pathway: by sequence model
Step 4 of 9: 1-(5-phosphoribosyl)-5-[(5-phosphoribosylamino)methylideneamino] imidazole-4-carboxamide isomerase, gene hisA (DICTH_0997), UniProt B5YE89, EC 5.3.1.16
  1-(5-phospho-beta-D-ribosyl)-5-[(5-phospho-beta-D-ribosylamino)methylideneamino]imidazole-4-carboxamide = 5-[(5-phospho-1-deoxy-D-ribulos-1-ylimino)methylamino]-1-(5-phospho-beta-D-ribosyl)imidazole-4-carboxamide [RHEA:15469]
  Location: Cytoplasm
  Evidence for the pathway: by sequence model
Step 5 of 9: Imidazole glycerol phosphate synthase subunit HisF, gene hisF (DICTH_0998), UniProt B5YE90, EC 4.3.2.10
  5-[(5-phospho-1-deoxy-D-ribulos-1-ylimino)methylamino]-1-(5-phospho-beta-D-ribosyl)imidazole-4-carboxamide + L-glutamine = D-erythro-1-(imidazol-4-yl)glycerol 3-phosphate + 5-amino-1-(5-phospho-beta-D-ribosyl)imidazole-4-carboxamide + L-glutamate + H(+) [RHEA:24793]
  Location: Cytoplasm
  Function: IGPS catalyzes the conversion of PRFAR and glutamine to IGP, AICAR and glutamate. The HisF subunit catalyzes the cyclization activity that produces IGP and AICAR from PRFAR using the ammonia provided by the HisH subunit.
  Evidence for the pathway: by sequence model
Step 6 of 9: Imidazoleglycerol-phosphate dehydratase, gene hisB (DICTH_0995), UniProt B5YE87, EC 4.2.1.19
  D-erythro-1-(imidazol-4-yl)glycerol 3-phosphate = 3-(imidazol-4-yl)-2-oxopropyl phosphate + H2O [RHEA:11040]
  Location: Cytoplasm
  Evidence for the pathway: by sequence model

Pathway: L-histidine biosynthesis (amino-acid biosynthesis) in Dictyoglomus thermophilum (strain ATCC 35947 / DSM 3960 / H-6-12).
